AAGAB (alpha- and gamma-adaptin binding protein)
Signalling relations curated in SPIKE. Organism: Homo sapiens.

- Interacts with: EIF3C (Y2H) [PMID 16169070]; UNC119 (Y2H) [PMID 16169070]